Protein AsmA (asmA, b2064, UniProt P28249)

Organism: Escherichia coli K-12 MG1655
General function: regulation of protein targeting to membrane
Specific function: Involved in the inhibition of assembly of mutant ompF proteins. In general, could be involved in the assembly of outer membrane proteins.

Gene Ontology:
Function: periplasmic space; plasma membrane; regulation of protein targeting to membrane